Reaction: UDP (MNXM1102128) + H(+) (MNXM1) + O-beta-D-Xylosylzeatin (MNXM723079) = UDP-alpha-D-xylose (MNXM1363954) + trans-zeatin (MNXM1371472)
Mass and charge balanced.
Compounds:
- UDP (MNXM1102128; chebi:58223), C9H11N2O12P2, charge -3, SMILES O=C1C=CN([C@@H]2O[C@H](COP(=O)([O-])OP(=O)([O-])[O-])[C@@H](O)[C@H]2O)C(=O)N1
- H(+) (MNXM1; mnx:PROTON), H, charge 1, SMILES [H+]
- O-beta-D-Xylosylzeatin (MNXM723079; keggC:C03300), C15H21N5O5, charge 0, SMILES C/C(=C\CNC1=C2N=CNC2=NC=N1)CO[C@@H]1OC[C@@H](O)[C@H](O)[C@H]1O
- UDP-alpha-D-xylose (MNXM1363954; chebi:57632), C14H20N2O16P2, charge -2, SMILES O=C1C=CN([C@@H]2O[C@H](COP(=O)([O-])OP(=O)([O-])O[C@H]3OC[C@@H](O)[C@H](O)[C@H]3O)[C@@H](O)[C@H]2O)C(=O)N1
- trans-zeatin (MNXM1371472; chebi:16522), C10H13N5O, charge 0, SMILES C/C(=C\CNC1=NC=NC2=C1N=CN2)CO

The same reaction in each source database:
- KEGG: UDP-D-xylose + Zeatin <=> UDP + O-beta-D-Xylosylzeatin
- MetaCyc: trans-zeatin + UDP-alpha-D-xylose = H+ + O-beta-D-xylosylzeatin + UDP
- ModelSEED: UDP-xylose + Zeatin = UDP + O-beta-D-Xyloxylzeatin

Names: UDP-D-xylose:zeatin O-beta-D-xylosyltransferase; R02119; uridine diphosphoxylose-zeatin xylosyltransferase; zeatin O-beta-D-xylosyltransferase; zeatin O-xylosyltransferase
EC numbers: 2.4.2.40 (zeatin O-beta-D-xylosyltransferase)
Source identifiers: KEGG R02119, MetaCyc ZEATIN-O-BETA-D-XYLOSYLTRANSFERASE-RXN, ModelSEED rxn01528
MetaNetX MNXR141922
